UGGT1: innate immunity interactions
Curated in InnateDB. Organism: Homo sapiens.

Complex of 8 interactors (physical association). anti tag coimmunoprecipitation, epithelial cell, embryonic kidney cell line, PMID 21903422